Courtemanche1998_AtrialActionPotential (BioModels MODEL0913049417)

Publication: PMID 9688927

This a model from the article:
Ionic mechanisms underlying human atrial action potential properties: insights from a mathematical model.
Courtemanche M, Ramirez RJ, Nattel S. Am J Physiol 1998 Jul;275(1 Pt 2):H301-21 9688927 ,
Abstract:
The mechanisms underlying many important properties of the human atrial action potential (AP) are poorly understood. Using specific formulations of the K+, Na+, and Ca2+ currents based on data recorded from human atrial myocytes, along with representations of pump, exchange, and background currents, we developed a mathematical model of the AP. The model AP resembles APs recorded from human atrial samples and responds to rate changes, L-type Ca2+ current blockade, Na+/Ca2+ exchanger inhibition, and variations in transient outward current amplitude in a fashion similar to experimental recordings. Rate-dependent adaptation of AP duration, an important determinant of susceptibility to atrial fibrillation, was attributable to incomplete L-type Ca2+ current recovery from inactivation and incomplete delayed rectifier current deactivation at rapid rates. Experimental observations of variable AP morphology could be accounted for by changes in transient outward current density, as suggested experimentally. We conclude that this mathematical model of the human atrial AP reproduces a variety of observed AP behaviors and provides insights into the mechanisms of clinically important AP properties.
This model was taken from the CellML repository and automatically converted to SBML.
The original model was: Courtemanche M, Ramirez RJ, Nattel S. (1998) - version03
The original CellML model was created by:
Noble, Penny, J
Oxford University
Department of Physiology, Anatomy & Genetics


Rules and equations
- d(V_membrane)/dt = (-(i_Na + i_K1 + i_to + i_Kur + i_Kr + i_Ks + i_B_Na + i_B_Ca + i_NaK + i_CaP + i_NaCa + i_Ca_L + i_st)) / Cm
- d(m)/dt = (m_inf - m) / tau_m
- d(h)/dt = (h_inf - h) / tau_h
- d(j)/dt = (j_inf - j) / tau_j
- d(oa)/dt = (oa_infinity - oa) / tau_oa
- d(oi)/dt = (oi_infinity - oi) / tau_oi
- d(ua)/dt = (ua_infinity - ua) / tau_ua
- d(ui)/dt = (ui_infinity - ui) / tau_ui
- d(xr)/dt = (xr_infinity - xr) / tau_xr
- d(xs)/dt = (xs_infinity - xs) / tau_xs
- d(d)/dt = (d_infinity - d) / tau_d
- d(f)/dt = (f_infinity - f) / tau_f
- d(f_Ca)/dt = (f_Ca_infinity - f_Ca) / tau_f_Ca
- d(u)/dt = (u_infinity - u) / tau_u
- d(v)/dt = (v_infinity - v) / tau_v
- d(w)/dt = (w_infinity - w) / tau_w
- d(Na_i)/dt = ((-3) * i_NaK - (3 * i_NaCa + i_B_Na + i_Na)) / (V_i * F)
- d(K_i)/dt = (2 * i_NaK - (i_K1 + i_to + i_Kur + i_Kr + i_Ks + i_B_K)) / (V_i * F)
- d(Ca_i)/dt = B1 / B2
- d(Ca_up)/dt = i_up - (i_up_leak + i_tr * V_rel / V_up)
- d(Ca_rel)/dt = (i_tr - i_rel) * (1 + CSQN_max * Km_CSQN / (Ca_rel + Km_CSQN)^2)^(-1)
- i_st = {stim_amplitude if time >= stim_start and time <= stim_end and time - stim_start - floor((time - stim_start) / stim_period) * stim_period <= stim_duration; otherwise 0}
- i_Na = Cm * g_Na * m^3 * h * j * (V_membrane - E_Na)
- E_Na = R * T / F * ln(Na_o / Na_i)
- alpha_m = {3.2 if 47.13 + V_membrane = 0; otherwise 0.32 * (V_membrane + 47.13) / (1 - exp((-0.1) * (V_membrane + 47.13)))}
- beta_m = 0.08 * exp((-V_membrane) / 11)
- m_inf = alpha_m / (alpha_m + beta_m)
- tau_m = 1 / (alpha_m + beta_m)
- alpha_h = {0.135 * exp((V_membrane + 80) / (-6.8)) if 40 + V_membrane < 0; otherwise 0}
- beta_h = {3.56 * exp(0.079 * V_membrane) + 310000 * exp(0.35 * V_membrane) if 40 + V_membrane < 0; otherwise 1 / (0.13 * (1 + exp((V_membrane + 10.66) / (-11.1))))}
- h_inf = alpha_h / (alpha_h + beta_h)
- tau_h = 1 / (alpha_h + beta_h)
- alpha_j = {((-127140) * exp(0.2444 * V_membrane) - 3.474e-05 * exp((-0.04391) * V_membrane)) * (V_membrane + 37.78) / (1 + exp(0.311 * (V_membrane + 79.23))) if 40 + V_membrane < 0; otherwise 0}
- beta_j = {0.1212 * exp((-0.01052) * V_membrane) / (1 + exp((-0.1378) * (V_membrane + 40.14))) if 40 + V_membrane < 0; otherwise 0.3 * exp((-2.535e-07) * V_membrane) / (1 + exp((-0.1) * (V_membrane + 32)))}
- j_inf = alpha_j / (alpha_j + beta_j)
- tau_j = 1 / (alpha_j + beta_j)
- E_K = R * T / F * ln(K_o / K_i)
- i_K1 = Cm * g_K1 * (V_membrane - E_K) / (1 + exp(0.07 * (V_membrane + 80)))
- i_to = Cm * g_to * oa^3 * oi * (V_membrane - E_K)
- alpha_oa = 0.65 * (exp((V_membrane + 10) / (-8.5)) + exp((V_membrane - 10 - 40) / (-59)))^(-1)
- beta_oa = 0.65 * (2.5 + exp((V_membrane + 10 + 72) / 17))^(-1)
- tau_oa = 1 / ((alpha_oa + beta_oa) * K_Q10)
- oa_infinity = (1 + exp((V_membrane + 10 + 10.47) / (-17.54)))^(-1)
- alpha_oi = (18.53 + 1 * exp((V_membrane + 10 + 103.7) / 10.95))^(-1)
- beta_oi = (35.56 + 1 * exp((V_membrane + 10 - 8.74) / (-7.44)))^(-1)
- tau_oi = 1 / ((alpha_oi + beta_oi) * K_Q10)
- oi_infinity = (1 + exp((V_membrane + 10 + 33.1) / 5.3))^(-1)
- g_Kur = 0.005 + 0.05 / (1 + exp((V_membrane - 15) / (-13)))
- i_Kur = Cm * g_Kur * ua^3 * ui * (V_membrane - E_K)
- alpha_ua = 0.65 * (exp((V_membrane - 10) / (-8.5)) + exp((V_membrane + 10 - 40) / (-59)))^(-1)
- beta_ua = 0.65 * (2.5 + exp((V_membrane + 10 + 72) / 17))^(-1)
- tau_ua = 1 / ((alpha_ua + beta_ua) * K_Q10)
- ua_infinity = (1 + exp((V_membrane + 10 + 20.3) / (-9.6)))^(-1)
- alpha_ui = (21 + 1 * exp((V_membrane + 10 - 195) / (-28)))^(-1)
- beta_ui = 1 / exp((V_membrane + 10 - 168) / (-16))
- tau_ui = 1 / ((alpha_ui + beta_ui) * K_Q10)
- ui_infinity = (1 + exp((V_membrane + 10 - 109.45) / 27.48))^(-1)
- i_Kr = Cm * g_Kr * xr * (V_membrane - E_K) / (1 + exp((V_membrane + 15) / 22.4))
- alpha_xr = {0.0015 if abs(V_membrane + 14.1) < 1e-10; otherwise 0.0003 * (V_membrane + 14.1) / (1 - exp((V_membrane + 14.1) / (-5)))}
- beta_xr = {0.000378361 if abs(V_membrane - 3.3328) < 1e-10; otherwise 7.3898e-05 * (V_membrane - 3.3328) / (exp((V_membrane - 3.3328) / 5.1237) - 1)}
- tau_xr = 1 / (alpha_xr + beta_xr)
- xr_infinity = (1 + exp((V_membrane + 14.1) / (-6.5)))^(-1)
- i_Ks = Cm * g_Ks * xs^2 * (V_membrane - E_K)
- alpha_xs = {0.00068 if abs(V_membrane - 19.9) < 1e-10; otherwise 4e-05 * (V_membrane - 19.9) / (1 - exp((V_membrane - 19.9) / (-17)))}
- beta_xs = {0.000315 if abs(V_membrane - 19.9) < 1e-10; otherwise 3.5e-05 * (V_membrane - 19.9) / (exp((V_membrane - 19.9) / 9) - 1)}
- tau_xs = 0.5 * (alpha_xs + beta_xs)^(-1)
- xs_infinity = (1 + exp((V_membrane - 19.9) / (-12.7)))^(-0.5)
- i_Ca_L = Cm * g_Ca_L * d * f * f_Ca * (V_membrane - 65)
- d_infinity = (1 + exp((V_membrane + 10) / (-8)))^(-1)
- tau_d = {4.579 / (1 + exp((V_membrane + 10) / (-6.24))) if abs(V_membrane + 10) < 1e-10; otherwise (1 - exp((V_membrane + 10) / (-6.24))) / (0.035 * (V_membrane + 10) * (1 + exp((V_membrane + 10) / (-6.24))))}
- f_infinity = exp((-(V_membrane + 28)) / 6.9) / (1 + exp((-(V_membrane + 28)) / 6.9))
- tau_f = 9 * (0.0197 * exp((-0.0337^2) * (V_membrane + 10)^2) + 0.02)^(-1)
- f_Ca_infinity = (1 + Ca_i / 0.00035)^(-1)
- tau_f_Ca = 2
- sigma = 1 / 7 * (exp(Na_o / 67.3) - 1)
- f_NaK = (1 + 0.1245 * exp((-0.1) * F * V_membrane / (R * T)) + 0.0365 * sigma * exp((-F) * V_membrane / (R * T)))^(-1)
- i_NaK = Cm * i_NaK_max * f_NaK * 1 / (1 + (Km_Na_i / Na_i)^1.5) * K_o / (K_o + Km_K_o)
- E_Ca = R * T / (2 * F) * ln(Ca_o / Ca_i)
- i_B_Na = Cm * g_B_Na * (V_membrane - E_Na)
- i_B_Ca = Cm * g_B_Ca * (V_membrane - E_Ca)
- i_B_K = Cm * g_B_K * (V_membrane - E_K)
- i_NaCa = Cm * I_NaCa_max * (exp(gamma * F * V_membrane / (R * T)) * Na_i^3 * Ca_o - exp((gamma - 1) * F * V_membrane / (R * T)) * Na_o^3 * Ca_i) / ((K_mNa^3 + Na_o^3) * (K_mCa + Ca_o) * (1 + K_sat * exp((gamma - 1) * V_membrane * F / (R * T))))
- i_CaP = Cm * i_CaP_max * Ca_i / (0.0005 + Ca_i)
- Fn = 1000 * (1e-15 * V_rel * i_rel - 1e-15 / (2 * F) * (0.5 * i_Ca_L - 0.2 * i_NaCa))
- i_rel = K_rel * u^2 * v * w * (Ca_rel - Ca_i)
- tau_u = 8
- u_infinity = (1 + exp((-(Fn - 3.4175e-13)) / 1.367e-15))^(-1)
- tau_v = 1.91 + 2.09 * (1 + exp((-(Fn - 3.4175e-13)) / 1.367e-15))^(-1)
- v_infinity = 1 - (1 + exp((-(Fn - 6.835e-14)) / 1.367e-15))^(-1)
- tau_w = {6 * 0.2 / 1.3 if abs(V_membrane - 7.9) < 1e-10; otherwise 6 * (1 - exp((-(V_membrane - 7.9)) / 5)) / ((1 + 0.3 * exp((-(V_membrane - 7.9)) / 5)) * 1 * (V_membrane - 7.9))}
- w_infinity = 1 - (1 + exp((-(V_membrane - 40)) / 17))^(-1)
- i_tr = (Ca_up - Ca_rel) / tau_tr
- i_up = I_up_max / (1 + K_up / Ca_i)
- i_up_leak = I_up_max * Ca_up / Ca_up_max
- Ca_CMDN = CMDN_max * Ca_i / (Ca_i + Km_CMDN)
- Ca_TRPN = TRPN_max * Ca_i / (Ca_i + Km_TRPN)
- Ca_CSQN = CSQN_max * Ca_rel / (Ca_rel + Km_CSQN)
- V_i = V_cell * 0.68
- V_rel = 0.0048 * V_cell
- V_up = 0.0552 * V_cell
- B1 = (2 * i_NaCa - (i_CaP + i_Ca_L + i_B_Ca)) / (2 * V_i * F) + (V_up * (i_up_leak - i_up) + i_rel * V_rel) / V_i
- B2 = 1 + TRPN_max * Km_TRPN / (Ca_i + Km_TRPN)^2 + CMDN_max * Km_CMDN / (Ca_i + Km_CMDN)^2

Parameters
V_membrane (V) = -81.18 millivolt; R = 8.3143 joule per mole kelvin; T = 310 kelvin; F = 96.4867 coulomb per millimole; Cm = 100 picoF; stim_start = 50 millisecond; stim_end = 50000 millisecond; stim_period = 1000 millisecond; stim_duration = 2 millisecond; stim_amplitude = -2000 picoA; g_Na = 7.8 nanoS per picoF; m = 0.002908
h = 0.9649; j = 0.9775; g_K1 = 0.09 nanoS per picoF; K_Q10 = 3; g_to = 0.1652 nanoS per picoF; oa = 0.03043; oi = 0.9992; ua = 0.004966; ui = 0.9986; K_Q10_ultrarapid_delayed_rectifier_K_current_ui_gate (K_Q10); g_Kr = 0.0294118 nanoS per picoF; xr = 3.296e-05
g_Ks = 0.129412 nanoS per picoF; xs = 0.01869; g_Ca_L = 0.12375 nanoS per picoF; d = 0.0001367; f = 0.9996; f_Ca = 0.7755; Km_Na_i = 10 millimolar; Km_K_o = 1.5 millimolar; i_NaK_max = 0.599339 picoA per picoF; g_B_Na = 0.000674438 nanoS per picoF; g_B_Ca = 0.001131 nanoS per picoF; g_B_K = 0 nanoS per picoF
I_NaCa_max = 1600 picoA per picoF; K_mNa = 87.5 millimolar; K_mCa = 1.38 millimolar; K_sat = 0.1; gamma = 0.35; i_CaP_max = 0.275 picoA per picoF; K_rel = 30 per millisecond; u = 2.35e-112; v = 1; w = 0.9992; tau_tr = 180 millisecond; I_up_max = 0.005 millimolar per millisecond
K_up = 0.00092 millimolar; Ca_up_max = 15 millimolar; CMDN_max = 0.05 millimolar; TRPN_max = 0.07 millimolar; CSQN_max = 10 millimolar; Km_CMDN = 0.00238 millimolar; Km_TRPN = 0.0005 millimolar; Km_CSQN = 0.8 millimolar; Na_i = 11.17 millimolar; Ca_i = 0.0001013 millimolar; K_i = 139 millimolar; Ca_rel = 1.488 millimolar
Ca_up = 1.488 millimolar; V_cell = 20100 micrometre 3; Na_o = 140 millimolar; Ca_o = 1.8 millimolar; K_o = 5.4 millimolar